Rex2 (MGI:MGI:1328322)
GO-CAM causal activity model. Organism: Mus musculus.

Other statements:
- Rex2 (located in nucleus) [direct assay: PMID 11555636]